# HrcA regulon

Organism: Lactococcus lactis subsp. lactis Il1403
Source: RegPrecise 3
Regulator type: Transcription factor
Regulation mode: repressor
Size: 6 genes in 3 operons
Method: comparative genomics reconstruction; positions are relative to the first gene's start codon

Regulated operons:
- dnaJ. Site: TTAGCACTCTTATAAAAAGAGTGCTAA at -108 (score 8.1). Genes: dnaJ (L0272): Chaperone protein DnaJ.
- hrcA-grpE-dnaK. Sites: TTAGCACTCTACCAAAAAGAGTGCTAA at -214 (score 7.8); TTAGCACTTAGAGATGAAGAGTGCTAA at -134 (score 6.7). Genes: hrcA (L0212): Heat shock response transcriptional regulator HrcA, HrcA family; grpE (L0273): Heat shock protein GrpE; dnaK (L178206): Chaperone protein DnaK.
- groS-groL. Site: TTAGCACTCGTTTAATAAGAGTGCTAA at -52 (score 7.9). Genes: groS (L198515): Heat shock protein 60 family co-chaperone GroES; groL (L198893): Heat shock protein 60 family chaperone GroEL.

Biological process: Heat shock response
Effector: Heat shock
Regulator family: HrcA
Regulator locus tag: L0212
Regulog: HrcA - Streptococcaceae
